Curated chemical-gene interactions, Comparative Toxicogenomics Database
Organism: Danio rerio

The compound results in decreased expression of mRNA:
- apaf1, bcl2a, casp3a, casp9, cat, dio1, esr1, esr2b, gpx1a, tg, thrb, ugt1ab, vtg1 (PMID 37011514)
- mt-cyb (PMID 33548355)

The compound results in increased expression of mRNA:
- baxa, ccl34a.4, cxcl8a, il1b, thraa (PMID 37011514)
- mt-atp6, mt-co1, sod1, sod2 (PMID 33548355)

The compound affects the expression of mRNA:
- crhb, cxcl18b, tshba (PMID 37011514)

The compound results in increased activity of protein:
- casp9 (PMID 37011514)
- cat (PMID 33548355)

The compound affects the activity of protein:
- casp3a (PMID 37011514)

The compound results in decreased activity of protein:
- cat (PMID 37011514)

The compound results in decreased expression of protein:
- vtg1 (PMID 37011514)

Interactions in context:
- Zearalenone promotes the reaction [the compound results in decreased expression of APAF1 mRNA] (PMID 37011514)
- Zearalenone affects the reaction [the compound results in increased expression of BAXA mRNA] (PMID 37011514)
- Zearalenone affects the reaction [the compound results in decreased expression of BCL2A mRNA] (PMID 37011514)
- the compound inhibits the reaction [Zearalenone results in decreased activity of CASP3 protein] (PMID 37011514)
- Zearalenone affects the reaction [the compound results in decreased expression of CASP3A mRNA] (PMID 37011514)
- Zearalenone affects the reaction [the compound results in decreased expression of CASP9 mRNA] (PMID 37011514)
- Zearalenone affects the reaction [the compound results in increased activity of CASP9 protein] (PMID 37011514)
- the compound affects the reaction [the compound results in decreased expression of CAT mRNA] (PMID 37011514)
- [the compound co-treated with Zearalenone] results in decreased activity of CAT protein (PMID 37011514)
- Zearalenone inhibits the reaction [the compound results in increased expression of CCL34A.4 mRNA] (PMID 37011514)
- Zearalenone affects the reaction [the compound affects the expression of CRHB mRNA] (PMID 37011514)
- Zearalenone affects the reaction [the compound affects the expression of CXCL18B mRNA] (PMID 37011514)
- Zearalenone inhibits the reaction [the compound results in increased expression of CXCL8A mRNA] (PMID 37011514)
- Zearalenone affects the reaction [the compound results in decreased expression of DIO1 mRNA] (PMID 37011514)
- Zearalenone affects the reaction [the compound results in decreased expression of ESR1 mRNA] (PMID 37011514)
- Zearalenone affects the reaction [the compound results in decreased expression of ESR2B mRNA] (PMID 37011514)
- Zearalenone affects the reaction [the compound results in decreased expression of GPX1A mRNA] (PMID 37011514)
- Zearalenone affects the reaction [the compound results in increased expression of IL1B mRNA] (PMID 37011514)
- Zearalenone affects the reaction [the compound results in increased expression of SOD2 mRNA] (PMID 37011514)
- Zearalenone affects the reaction [the compound results in decreased expression of TG mRNA] (PMID 37011514)
- Zearalenone affects the reaction [the compound results in increased expression of THRAA mRNA] (PMID 37011514)
- Zearalenone affects the reaction [the compound results in decreased expression of THRB mRNA] (PMID 37011514)
- [Zearalenone co-treated with the compound] affects the expression of TP53 mRNA (PMID 37011514)
- Zearalenone affects the reaction [the compound affects the expression of TSHBA mRNA] (PMID 37011514)
- Zearalenone affects the reaction [the compound results in decreased expression of UGT1AB mRNA] (PMID 37011514)
- the compound affects the reaction [Zearalenone results in decreased expression of VTG1 protein] (PMID 37011514)
- Zearalenone affects the reaction [the compound results in decreased expression of VTG1 mRNA] (PMID 37011514)
- Zearalenone affects the reaction [the compound results in decreased expression of VTG1 protein] (PMID 37011514)

Effects on cell and tissue processes:
- the compound affects ATP metabolic process, in Mitochondria (PMID 33548355)
- [the compound affects ATP metabolic process] which results in decreased abundance of Adenosine Triphosphate, in Mitochondria (PMID 33548355)
- the compound affects bone development, in Spine (PMID 33548355)
- the compound affects bone development, in Tail (PMID 33548355)
- the compound results in decreased carboxylesterase activity, in Embryo, Nonmammalian (PMID 37011514)
- Zearalenone affects the reaction [the compound results in decreased carboxylesterase activity], in Embryo, Nonmammalian (PMID 37011514)
- the compound results in decreased cellular respiration, in Embryo, Nonmammalian, Mitochondria (PMID 33548355)
- the compound results in decreased cellular respiration, in Embryo, Nonmammalian (PMID 33360065)
- the compound affects detection of oxidative stress, in Embryo, Nonmammalian (PMID 37011514)
- [the compound affects detection of oxidative stress] which results in decreased abundance of Malondialdehyde, in Embryo, Nonmammalian (PMID 37011514)
- [Zearalenone co-treated with the compound] affects detection of oxidative stress, in Embryo, Nonmammalian (PMID 37011514)
- [[Zearalenone co-treated with the compound] affects detection of oxidative stress] which results in decreased abundance of Malondialdehyde, in Embryo, Nonmammalian (PMID 37011514)
- the compound results in decreased embryo development, in Embryo, Nonmammalian (PMID 33360065)
- [the compound co-treated with Zearalenone] results in decreased glutathione transferase activity, in Embryo, Nonmammalian (PMID 37011514)
- the compound affects hatching, in Embryo, Nonmammalian (PMID 33548355)
- the compound results in decreased hatching, in Embryo, Nonmammalian (PMID 33360065)
- the compound affects larval development (PMID 33548355)
- the compound affects larval development, in Yolk Sac (PMID 33548355)
- [the compound affects larval development] which affects pericardium development (PMID 33548355)
- the compound results in decreased larval locomotory behavior, in Embryo, Nonmammalian (PMID 33360065)
- the compound affects lipid catabolic process, in Embryo, Nonmammalian (PMID 33548355)
- [the compound affects lipid catabolic process] which results in increased abundance of Malondialdehyde, in Embryo, Nonmammalian (PMID 33548355)
- the compound results in decreased multicellular organismal locomotion (PMID 33548355)
- the compound affects pericardium development, in Pericardium (PMID 33548355)
- the compound affects reactive oxygen species metabolic process, in Embryo, Nonmammalian (PMID 33548355)
- [the compound affects reactive oxygen species metabolic process] which results in increased abundance of Reactive Oxygen Species, in Embryo, Nonmammalian (PMID 33548355)
- the compound results in decreased superoxide dismutase activity, in Embryo, Nonmammalian (PMID 37011514)
- the compound results in increased superoxide dismutase activity, in Embryo, Nonmammalian (PMID 33548355)
- [Zearalenone co-treated with the compound] results in decreased superoxide dismutase activity, in Embryo, Nonmammalian (PMID 37011514)
- the compound affects thyroid hormone metabolic process, in Embryo, Nonmammalian (PMID 37011514)
- [the compound affects thyroid hormone metabolic process] which results in decreased abundance of Thyroxine, in Embryo, Nonmammalian (PMID 37011514)
- [the compound affects thyroid hormone metabolic process] which results in decreased abundance of Triiodothyronine, in Embryo, Nonmammalian (PMID 37011514)
- Zearalenone affects the reaction [[the compound affects thyroid hormone metabolic process] which results in decreased abundance of Thyroxine], in Embryo, Nonmammalian (PMID 37011514)
- Zearalenone affects the reaction [[the compound affects thyroid hormone metabolic process] which results in decreased abundance of Triiodothyronine], in Embryo, Nonmammalian (PMID 37011514)
- the compound results in decreased ubiquinol-cytochrome-c reductase activity, in Mitochondria (PMID 33548355)

Compound: trifloxystrobin (MeSH C467051)
